Kinetic measurements of one enzymatic reaction
Canis familiaris: trans-1,2-dihydrobenzene-1,2-diol dehydrogenase (EC 1.3.1.20), DHDH (Q9TV68). Source: Purification and characterization of dimeric dihydrodiol dehydrogenase from dog liver (PMID 7852295).
  - reverse direction; tissue liver; rate law Michaelis-Menten; pH 7.5, 25 °C; Km(D-Glyceraldehyde) 0.0021 M, concentration(NADPH) 0.0001 M, Vmax 6.167e-05 mol s^-1 g^-1, Vmax/Km(D-Glyceraldehyde) 0.03 l g^-1 s^-1
Gallus gallus: alcohol dehydrogenase (NADP+) (EC 1.1.1.2). Source: Isolation and characterization of multiforms of aldehyde reductase in chicken kidney (PMID 6343086).
  - reverse direction; tissue kidney; rate law Michaelis-Menten; pH 6, 25 °C; concentration(D-Glyceraldehyde) 0 to 0.01 M, concentration(NADPH) 8e-05 M, Km(D-Glyceraldehyde) 0.0082 M, Vmax 0.000295 mol s^-1 g^-1
  - reverse direction; tissue kidney; rate law Michaelis-Menten; pH 6, 25 °C; Vmax 8.3e-05 mol s^-1 g^-1, Km(D-Glyceraldehyde) 0.00043 M, concentration(D-Glyceraldehyde) 0.01 M, concentration(NADPH) 8e-05 M
  - reverse direction; tissue kidney; rate law Michaelis-Menten; pH 6, 25 °C; Km(D-Glyceraldehyde) 0.0082 M, concentration(NADPH) 8e-05 M, Vmax 0.000295 mol s^-1 g^-1, concentration(D-Glyceraldehyde) 0 to 0.01 M
Homo sapiens: glucuronate reductase (EC 1.1.1.19). Source: The reduction of glyceraldehyde by human erythrocytes. L-hexonate dehydrogenase activity (PMID 4825223).
  - reverse direction; tissue erythrocyte; pH 7.4, 37 °C; concentration(NADPH) 0.0002 M, concentration(D-Glyceraldehyde) 0 to 0.002 M, Km(D-Glyceraldehyde) 0.00063 M
Homo sapiens: aldehyde reductase (EC 1.1.1.21), AKR1B1 (P15121). Source: Reduction of trioses by NADPH-dependent aldo-keto reductases. Aldose reductase, methylglyoxal, and diabetic complications (PMID 1537826).
  - reverse direction; tissue placenta; rate law Michaelis-Menten; pH 7, 25 °C; concentration(NADPH) 0.0001 M, kcat 2 s^-1, Km(D-Glyceraldehyde) 1.6e-05 M, kcat/Km(D-Glyceraldehyde) 1.25e+05 M^-1 s^-1
Homo sapiens: aldehyde reductase (EC 1.1.1.21), AKR1B1 (P15121). Source: Purification and characterization of human-brain aldose reductase (PMID 6814912).
  - reverse direction; tissue brain; rate law Michaelis-Menten; pH 7, 25 °C; Km(D-Glyceraldehyde) 3.5e-05 M, concentration(NADPH) 8e-05 M, kcat 0.55 s^-1
Macaca fuscata: trans-1,2-dihydrobenzene-1,2-diol dehydrogenase (EC 1.3.1.20).
  - reverse direction; pH 7.4, 25 °C; Km(D-Glyceraldehyde) 0.045 M, kcat/Km(D-Glyceraldehyde) 700 M^-1 s^-1, kcat 31.4 s^-1, concentration(NADPH) 0.0001 M
Mus musculus: alcohol dehydrogenase (NADP+) (EC 1.1.1.2). Source: Resolution and partial characterization of two aldehyde reductases of mammalian liver (PMID 15991).
  - reverse direction; tissue liver; pH 6.4, 25 °C; Vmax 0.00185 katal l^-1, concentration(NADPH) 7.5e-05 M, Km(D-Glyceraldehyde) 0.001671 M
  - reverse direction; tissue liver; pH 6.4, 25 °C; Km(NADPH) 3.6e-05 M, concentration(D-Glyceraldehyde) 0.0025 M
Mus musculus: alcohol dehydrogenase (NADP+) (EC 1.1.1.2), Akr1a1 (Q9JII6). Source: Resolution and partial characterization of two aldehyde reductases of mammalian liver (PMID 15991).
  - reverse direction; tissue liver; pH 5.4, 25 °C; concentration(NADPH) 7.5e-05 M, Vmax 0.01333 katal l^-1, Km(D-Glyceraldehyde) 0.0025 M
  - reverse direction; tissue liver; pH 5.4, 25 °C; concentration(D-Glyceraldehyde) 0.0025 M, Km(NADPH) 0.000167 M
Oryctolagus cuniculus: aldehyde reductase (EC 1.1.1.21), AKR1B1 (P15122). Source: Effects of elevated glucose concentrations on the metabolism of the aortic wall (PMID 4640951).
  - reverse direction; tissue aorta; pH 6.2, 30 °C; concentration(NADPH) 0.0001 M, Km(D-Glyceraldehyde) 0.00012 M
Oryctolagus cuniculus: glycerol dehydrogenase (NADP+) (EC 1.1.1.72).
  - reverse direction; pH 7, 25 °C; concentration(NADPH) 0 to 0.0002 M, Km(D-Glyceraldehyde) 0.00015 M, concentration(D-Glyceraldehyde) 0 to 0.0004 M, Km(NADPH) 1.6e-05 M
Sus scrofa: alcohol dehydrogenase (NADP+) (EC 1.1.1.2), AKR1A1 (P50578). Source: Triphosphopyridine Nucleotide-linked Aldehyde Reductase (PMID 4402936).
  - reverse direction; tissue kidney; pH 7, 25 °C; kcat 14.42 s^-1, concentration(D-Glyceraldehyde) 0.001 M, concentration(NADPH) 0.0002 M, Km(D-Glyceraldehyde) 0.0076 M
  - forward direction; tissue kidney; pH 10, 25 °C; kcat 0.6117 s^-1, concentration(Glycerol) 0.1 M, Km(Glycerol) 0.775 M, concentration(NADPH) 0.0005 M
Tetrahymena pyriformis: 20alpha-hydroxysteroid dehydrogenase (EC 1.1.1.149), P35430. Source: Purification and characterization of a novel dimeric 20 alpha-hydroxysteroid dehydrogenase from Tetrahymena pyriformis (PMID 8280099).
  - reverse direction; rate law Michaelis-Menten; recombinant; pH 6.5, 25 °C; Km(D-Glyceraldehyde) 0.00067 M, concentration(NADPH) 0.0001 M, Vmax/Km(D-Glyceraldehyde) 0.5 l g^-1 s^-1, Vmax 0.0002967 mol s^-1 g^-1
Trichoderma reesei: glycerol 2-dehydrogenase (NADP+) (EC 1.1.1.156), gld2 (Q0GYU4). Source: Enzymes for the NADPH-dependent reduction of dihydroxyacetone and D-glyceraldehyde and L-glyceraldehyde in the mould Hypocrea jecorina (PMID 16930134).
  - reverse direction; recombinant; pH 7, 30 °C; kcat 7.5 s^-1, Vmax 0.00021 mol s^-1 g^-1, Km(D-Glyceraldehyde) 0.096 M, Vmax/Km(D-Glyceraldehyde) 7.8e+04 M^-1 s^-1, concentration(NADPH) 0.0004 M
Trichoderma reesei: glycerol dehydrogenase (NADP+) (EC 1.1.1.72), gld1 (Q0GYU5). Source: Enzymes for the NADPH-dependent reduction of dihydroxyacetone and D-glyceraldehyde and L-glyceraldehyde in the mould Hypocrea jecorina (PMID 16930134).
  - reverse direction; recombinant; pH 7, 30 °C; Vmax/Km(D-Glyceraldehyde) 6.1e+06 M^-1 s^-1, Km(NADPH) 4e-05 M, Km(D-Glyceraldehyde) 0.0009 M, Vmax 0.00015 mol s^-1 g^-1, kcat 5.5 s^-1, concentration(NADPH) 0.0004 M

Reaction: NADP+ + Glycerol <-> H+ + NADPH + D-Glyceraldehyde (SABIO-RK)